purine ribonucleosides degradation to ribose-1-phosphate
Source: HumanCyc, through Pathway Commons. Organism: Homo sapiens.
The pairs below are inferred automatically from reactions and complexes. Any citations are for those, not for the pair itself.

Relations between its molecules:
- Each of 3,4,5-triethoxy-N-(1H-1,2,4-triazol-5-yl)benzamide, pentostatin affects ADA [PMID 6947796, 12381379].
- ADA catalyses a step that precedes the step catalysed by PNP [PMID 114517, 1384322, 2104852, 3029074, 3182793, 6087295 and 7 more].
- PNP catalyses a step that precedes the step catalysed by PGM2 [PMID 114517, 412851, 2737800, 12180982, 17804405, 24107682].
- adenosine is consumed under control of ADA [PMID 2166947, 2783588, 3182793, 6947796, 12381379, 15016824 and 2 more].
- guanosine is consumed under control of PNP [PMID 114517, 1384322, 2104852, 3029074, 6087295, 6771276 and 1 more].
- inosine is consumed under control of PNP [PMID 114517, 1384322, 2104852, 3029074, 6087295, 6771276 and 2 more].
- xanthosine is consumed under control of PNP [PMID 6087295, 9305963, 12180982].
- hydrogenphosphate is consumed under control of PNP [PMID 114517, 412851, 1384322, 2104852, 3029074, 6771276 and 1 more].
- alpha-D-ribose 1-phosphate(2-) is consumed under control of PGM2 [PMID 17804405].
- adenosine is used to produce adenine, alpha-D-ribose 1-phosphate(2-) [PMID 6087295, 9305963]; inosine [PMID 3182793, 12381379, 15016824, 15926889, 20147294]; ammonium [PMID 3182793, 12381379, 15016824].
- adenine is used to produce adenosine [PMID 6087295, 9305963].
- guanosine is used to produce alpha-D-ribose 1-phosphate(2-), guanine [PMID 2104852, 3029074, 6087295, 6771276, 9305963].
- inosine is used to produce alpha-D-ribose 1-phosphate(2-), hypoxanthine [PMID 2104852, 3029074, 6087295, 6771276, 9305963, 14706628].
- xanthosine is used to produce 9H-xanthine, alpha-D-ribose 1-phosphate(2-) [PMID 6087295, 9305963].
- hydrogenphosphate is used to produce guanine, hypoxanthine [PMID 2104852, 3029074, 6771276]; 9H-xanthine; alpha-D-ribose 1-phosphate(2-) [PMID 2104852, 3029074, 6771276, 7488099, 12849978, 19291308].
- alpha-D-ribose 1-phosphate(2-) is used to produce D-Ribose 5-phosphate; adenosine [PMID 6087295, 9305963].
- ADA controls production of inosine [PMID 3182793, 6947796, 12381379, 15016824, 16221767]; ammonium [PMID 280136, 3182793, 6947796, 12381379, 12499231, 15016824].
- PGM2 controls production of D-Ribose 5-phosphate [PMID 17804405].
- PNP controls production of guanine [PMID 114517, 2104852, 3029074, 6087295, 6771276, 9305963 and 1 more]; hypoxanthine [PMID 114517, 2104852, 3029074, 6087295, 6771276, 9305963 and 2 more]; 9H-xanthine [PMID 6087295, 9305963, 12180982]; alpha-D-ribose 1-phosphate(2-) [PMID 114517, 412851, 2104852, 2737800, 3029074, 6087295 and 7 more].
- Each of adenosine, xanthosine reacts with hydrogenphosphate [PMID 6087295, 9305963].
- adenine reacts with alpha-D-ribose 1-phosphate(2-) [PMID 6087295, 9305963].
- guanosine reacts with hydrogenphosphate [PMID 1384322, 2104852, 3029074, 6087295, 6771276, 9305963].
- inosine reacts with hydrogenphosphate [PMID 1384322, 2104852, 3029074, 6087295, 6771276, 9305963 and 1 more].

Genes (3): ADA, PGM2, PNP
Small molecules (14): 3,4,5-triethoxy-N-(1H-1,2,4-triazol-5-yl)benzamide; 9H-xanthine; D-Ribose 5-phosphate; adenine; adenosine; alpha-D-ribose 1-phosphate(2-); ammonium; guanine; guanosine; hydrogenphosphate; hypoxanthine; inosine; pentostatin; xanthosine